ST3GAL6: pathway-derived functional interactions
Reactome functional interaction network. Organism: Homo sapiens.

- ST3GAL6 acts on [catalysis] ACAN, FMOD, KERA, LUM, OGN, OMD, PRELP.